Drug: Oxiconazole nitrate (JAN/USAN)
KEGG drug D00885
Also called: Oxistat (TN)

[Properties]
- Formula: C18H13Cl4N3O. HNO3
- Exact mass: 489.9769
- Mol weight: 492.13

[Efficacy]
- Antifungal, Ergosterol biosynthesis inhibitor

[Diseases]
- Tinea pedis
- Tinea (pityriasis) versicolor

[Targets]
- sterol 14alpha-demethylase

[Pathways of the targets]
- Steroid biosynthesis (ko00100)

[Class]
- Antifungal
- DG01883  Imidazole antifungal

[Classification]
- Anatomical Therapeutic Chemical (ATC) classification > D DERMATOLOGICALS > D01 ANTIFUNGALS FOR DERMATOLOGICAL USE > D01A ANTIFUNGALS FOR TOPICAL USE > D01AC Imidazole and triazole derivatives > D01AC11 Oxiconazole
- Anatomical Therapeutic Chemical (ATC) classification > G GENITO URINARY SYSTEM AND SEX HORMONES > G01 GYNECOLOGICAL ANTIINFECTIVES AND ANTISEPTICS > G01A ANTIINFECTIVES AND ANTISEPTICS, EXCL. COMBINATIONS WITH CORTICOSTEROIDS > G01AF Imidazole derivatives > G01AF17 Oxiconazole
- USP drug classification > Dermatological Agents > Topical Anti-infectives > Antifungals, Dermatological > Oxiconazole
- Therapeutic category of drugs in Japan > 2  Agents affecting individual organs > 25  Urogenital and anal organ agents > 252  Genital organ agents > 2529  Others
- Therapeutic category of drugs in Japan > 2  Agents affecting individual organs > 26  Epidermides > 265  Antiparasitic dermatosis agents > 2655  Imidazoles
- Classification of Japanese OTC drugs > Drugs for women > 51 Other drugs for women
- Classification of Japanese OTC drugs > Agents for integumentary system > 58 Ringworm drugs
- Risk category of Japanese OTC drugs > Drugs requiring guidance > New approved switch OTC drugs > Oxiconazole nitrate
- Risk category of Japanese OTC drugs > First-class OTC drugs > Inorganic and organic chemicals > Oxiconazole
- Risk category of Japanese OTC drugs > Second-class OTC drugs > Inorganic and organic chemicals > Oxiconazole
- Drug groups > Antifungal > DG01883  Imidazole antifungal > DG00367  Oxiconazole
- Drug classes > Antifungal > DG01883  Imidazole antifungal
- Antimicrobials > Antifungals > Ergosterol biosynthesis inhibitor > Imidazole
- Rx-to-OTC switch list in Japan [br08314.html]

[Comment]
- Imidazole derivative
- Same as: C08075
- Therapeutic category: 2529 2655
- ATC code: D01AC11 G01AF17
- Chemical structure group: DG00367
- Product (DG00367): D00885<JP/US>

[Cross-references]
- CAS: 64211-46-7
- PubChem: 7847949
- LigandBox: D00885
- NIKKAJI: J245.483A
